A drug

Properties:
  Type: Peptide
  Sequence: ATRRYYLGAV ELSWDYMQSD LGELPVDARF PPRVPKSFPF NTSVVYKKTL FVEFTDHLFN IAKPRPPWMG LLGPTIQAEV YDTVVITLKN MASHPVSLHA VGVSYWKASE GAEYDDQTSQ REKEDDKVFP GGSHTYVWQV LKENGPMASD PLCLTYSYLS HVDLVKDLNS GLIGALLVCR EGSLAKEKTQ TLHKFILLFA VFDEGKSWHS ETKNSLMQDR DAASARAWPK MHTVNGYVNR SLPGLIGCHR KSVYWHVIGM GTTPEVHSIF LEGHTFLVRN HRQASLEISP ITFLTAQTLL MDLGQFLLFC HISSHQHDGM EAYVKVDSCP EEPQLRMKNN EEAEDYDDDL TDSEMDVVRF DDDNSPSFIQ IRSVAKKHPK TWVHYLAAEE EDWDYAPLVL APDDRSYKSQ YLNNGPQRIG RKYKKVRFMA YTDETFKTRE AIQHESGILG PLLYGEVGDT LLIIFKNQAS RPYNIYPHGI TDVRPLYSRR LPKGVKHLKD FPILPGEIFK YKWTVTVEDG PTKSDPRCLT RYYSSFVNME RDLASGLIGP LLICYKESVD QRGNQIMSDK RNVILFSVFD ENRSWYLTEN IQRFLPNPAG VQLEDPEFQA SNIMHSINGY VFDSLQLSVC LHEVAYWYIL SIGAQTDFLS VFFSGYTFKH KMVYEDTLTL FPFSGETVFM SMENPGLWIL GCHNSDFRNR GMTALLKVSS CDKNTGDYYE DSYEDISAYL LSKNNAIEPR SFSQNSRHQA YRYRRGEITR TTLQSDQEEI DYDDTISVEM KKEDFDIYDE DENQSPRSFQ KKTRHYFIAA VERLWDYGMS SSPHVLRNRA QSGSVPQFKK VVFQEFTDGS FTQPLYRGEL NEHLGLLGPY IRAEVEDNIM VTFRNQASRP YSFYSSLISY EEDQRQGAEP RKNFVKPNET KTYFWKVQHH MAPTKDEFDC KAWAYFSDVD LEKDVHSGLI GPLLVCHTNT LNPAHGRQVT VQEFALFFTI FDETKSWYFT ENMERNCRAP CNIQMEDPTF KENYRFHAIN GYIMDTLPGL VMAQDQRIRW YLLSMGSNEN IHSIHFSGHV FTVRKKEEYK MALYNLYPGV FETVEMLPSK AGIWRVECLI GEHLHAGMST LFLVYSNKCQ TPLGMASGHI RDFQITASGQ YGQWAPKLAR LHYSGSINAW STKEPFSWIK VDLLAPMIIH GIKTQGARQK FSSLYISQFI IMYSLDGKKW QTYRGNSTGT LMVFFGNVDS SGIKHNIFNP PIIARYIRLH PTHYSIRSTL RMELMGCDLN SCSMPLGMES KAISDAQITA SSYFTNMFAT WSPSKARLHL QGRSNAWRPQ VNNPKEWLQV DFQKTMKVTG VTTQGVKSLL TSMYVKEFLI SSSQDGHQWT LFFQNGKVKV FQGNQDSFTP VVNSLDPPLL TRYLRIHPQS WVHQIALRME VLGCEAQDLY (Disulfide bridge: 153-179, 248-329, 528-554, 630-711, 940-966, 1007-1011, 1129-1277, 1282-1434)

Efficacy:
  Bleeding suppressant, Replenisher (coagulation factor)

Targets:
  F8* [HSA_VAR:2157v1]

Pathways of the targets:
  Complement and coagulation cascades (hsa04610)

Networks:
  Coagulation cascade (nt06514)

Class:
  Blood modifier agent
  DG02016  Hemostatics
  DG02014  Blood coagulation accelerant
  DG02013  Blood coagulation factor

This drug is Simoctocog alfa (INN).
KEGG drug D10842
Also called: Simoctocog alfa (genetical recombination) (JAN); Nuwiq (TN)

Classification:
  Anatomical Therapeutic Chemical (ATC) classification > B BLOOD AND BLOOD FORMING ORGANS > B02 ANTIHEMORRHAGICS > B02B VITAMIN K AND OTHER HEMOSTATICS > B02BD Blood coagulation factors > B02BD02 Coagulation factor VIII
  Therapeutic category of drugs in Japan > 6  Agents against pathologic organisms and parasites > 63  Biological preparations > 634  Human blood preparations > 6349  Others
  Drug groups > Blood modifier agent > DG02016  Hemostatics > DG02014  Blood coagulation accelerant > DG02013  Blood coagulation factor > DG00170  Blood coagulation factor VIII
  Target-based classification of drugs > Not elsewhere classified > Organismal systems > Complement and coagulation > F8* [HSA_VAR:2157v1]
  New drug approvals in Europe [br08329.html] > European public assessment reports (EPAR) authorised medicine
  New drug approvals in Japan [br08318.html] > Drugs with new active ingredients

Comment:
  B-domain deleted human coagulation factor VIII
  Therapeutic category: 6349
  ATC code: B02BD02
  Chemical structure group: DG00170
  Product (DG00170): D08798<JP> D05409<JP> D10227<JP> D10539<JP> D10758<JP> D10759<JP> D10760<JP> D10771<JP> D10818<JP> D10831<JP> D10842<JP> D12441<JP>

Cross-references:
  CAS: 1219013-68-9
  PubChem: 319902642
